SGC707
Homo sapiens, Comparative Toxicogenomics Database, MeSH C000604132

SGC707 affects the folding of protein:
- PRMT3 (PMID 25728001)

Interactions in context:
- SGC707 binds to and results in decreased activity of PRMT3 protein (PMID 25728001)

Effects on cell and tissue processes:
- SGC707 results in decreased cellular metabolic process, in Brain, Cell Line, Tumor (PMID 38172189)
- SGC707 results in decreased cellular metabolic process, in Brain, Cell Line, Tumor, Spheroids, Cellular (PMID 38172189)
